Relations of Homo sapiens CAMTA2 in Comparative Toxicogenomics Database, through Pathway Commons
Gene-to-gene relations here were derived automatically, often by joining two papers through a shared chemical. They need not mean that one gene acts on the other.

CAMTA2 is affected by 17beta-estradiol [PMID 19619570]; 2,3,7,8-tetrachlorodibenzodioxine [PMID 19619570]; 4,4'-sulfonyldiphenol [PMID 31601247]; 5-aza-2'-deoxycytidine [PMID 19194470]; CGP 52608 [PMID 28238834]; Resveratrol [PMID 23557933]; acrylamide [PMID 32763439]; all-trans-retinoic acid [PMID 15498508, 33167477]; atrazine [PMID 22378314]; benzo[a]pyrene [PMID 27901495]; bisphenol A [PMID 31601247]; cadmium atom [PMID 35301059]; caffeine [PMID 35688186]; copper(II) sulfate [PMID 19549813]; cyclosporin A [PMID 20106945, 25562108, 27989131]; diazinon [PMID 22964155]; dicrotophos [PMID 28302478]; doxorubicin [PMID 29803840]; fonofos [PMID 22847954]; fulvestrant [PMID 31601247]; ozone [PMID 35430440]; parathion [PMID 22847954]; quercetin [PMID 21632981]; tamibarotene [PMID 15498508]; terbufos [PMID 22847954].
CAMTA2 is affected by testosterone [PMID 33359661]; valproic acid [PMID 28001369, 29154799].
CAMTA2 is in a complex with RORA.